EC 2.3.1.48: histone acetyltransferase (BRENDA) (part 6 of 26)

Substrates and products (continued):
- acetyl-CoA + histone H3 -> CoA + acetylhistone H3 (acetylation of Lys9 and Lys14 by PCAF. PCAF binds to dimethyl-Arg3 at histone H4 tails, dimethyl H4R3 provides a binding surface for PCAF and directly enhances histone H3 and H4 acetylation in vitro); Mus musculus [Li 2010]
- acetyl-CoA + histone H3 -> CoA + acetylhistone H3 (enzyme form B, very low activity); Zea mays, Zea mays Cuzco [Eberharter 1996]
- acetyl-CoA + histone H3 -> CoA + acetylhistone H3 (histone H1 is a better substrate than H3 or H4); Artemia salina [Cano 1979]
- acetyl-CoA + histone H3 -> CoA + acetylhistone H3 (histone H3 preferred substrate of enzyme form A); Saccharomyces cerevisiae [Lopez-Rodas 1985]
- acetyl-CoA + histone H3 -> CoA + acetylhistone H3 (histone H3: preferred substrate); Rattus norvegicus, Sus scrofa, Saccharomyces cerevisiae [Libby 1980, Kelner 1984, Wiktorowicz 1982, Berger 1999]
- acetyl-CoA + histone H3 -> CoA + acetylhistone H3 (product: residues K14, K18, and K23 of H3 are acetylated by domain C1 of isoform Idm1 in vitro); Arabidopsis thaliana [Qian 2012]
- acetyl-CoA + histone H3 -> CoA + acetylhistone H3 (recombinant and native SAS complex acetylates Lys14); Saccharomyces cerevisiae [Sutton 2003]
- acetyl-CoA + histone H3 -> CoA + acetylhistone H3 (strong preference for free histones relative to chromatin substrate); Saccharomyces cerevisiae [Sklenar 2004]
- acetyl-CoA + histone H3 -> CoA + acetylhistone H3 (substrate is a H3 peptide); Homo sapiens [Leemhuis 2008]
- acetyl-CoA + histone H3 -> CoA + acetylhistone H3 (the sequence G-K-X-P within histone H3 makes several key contacts within the active site that are conserved in GNAT members including p/CAF); Homo sapiens [Berndsen 2008]
- acetyl-CoA + histone H3 -> CoA + acetylhistone H3 (the sequence G-K-X-P within histone H3, which includes the primary Gcn5 substrate K14, makes several key contacts within the active site that are conserved in GNAT members); Tetrahymena sp., Tetrahymena sp. GCN5 [Berndsen 2008]
- acetyl-CoA + histone H3 -> peptide CoA + acetylhistone H3 peptide (preferred substrate, the N-terminal substrate region plays an importsant role in enhanced affinity of the Gcn5/PCAF proteins for histone H3); Tetrahymena sp. [Poux 2003]
- acetyl-CoA + histone H3 <=> CoA + acetylhistone H3; Mammalia [Calao 2008]
- acetyl-CoA + histone H3 <=> CoA + acetylhistone H3 (Gcn5 protein: preferred substrate, acetylation at Lys14); Drosophila melanogaster, Mus musculus, Homo sapiens, Saccharomyces cerevisiae, Arabidopsis thaliana [Hasan 2002]
- acetyl-CoA + histone H3 histone H3 is the preferred substrate of enzyme form A1 and A2; products: CoA + acetylhistone H3; Physarum polycephalum [Lopez-Rodas 1992]
- acetyl-CoA + histone H3 N-terminal tail -> CoA + acetylated histone H3 N-terminal tail (50 mM Tris-HCl, pH 8.0, 30°C); Homo sapiens [Ko 2009]
- acetyl-CoA + histone H3 peptide -> CoA + acetylhistone H3 peptide (Lys14 of histone H3 and a peptide containing Lys14 thereof are the preferred substrates for Gnc5 and PCAF protein, as well as Gnc5 and PCAF catalytic domain); Homo sapiens, Saccharomyces cerevisiae [Tanner 2000a, Lau 2000, Tanner 2000b]
- acetyl-CoA + histone H3 peptide -> CoA + acetylhistone H3 peptide (peptide H3p20); Homo sapiens, Saccharomyces cerevisiae, Tetrahymena thermophila, Homo sapiens GCN5, Tetrahymena thermophila GCN5 [Trievel 2000, Poux 2002]
- acetyl-CoA + histone H3 peptide -> CoA + acetylhistone H3 peptide (peptides H3p19, H3p27, H3p11 are substrates for the catalytic domain of Gcn5 and PCAF); Homo sapiens, Saccharomyces cerevisiae, Tetrahymena thermophila, Homo sapiens GCN5, Tetrahymena thermophila GCN5 [Trievel 2000]
- acetyl-CoA + histone H3 peptide -> CoA + actylhistone H3 (residues 1-21 of human histone H3); Homo sapiens [Furdas 2011]
- acetyl-CoA + histone H3 tail peptide -> CoA + acetylhistone H3 peptide (H3 peptide substrate, amino acid sequence ARTKQTARKSTGGKAPRKQL); Saccharomyces cerevisiae [Albaugh 2010]
- acetyl-CoA + histone H3-peptide -> CoA + acetylhistone H3 -peptide; Homo sapiens, Saccharomyces cerevisiae, Homo sapiens GCN5 [Tanner 2000a, Lau 2000, Tanner 2000b, Langer 2001, Langer 2002]
- acetyl-CoA + histone H3-peptide -> CoA + acetylhistone H3-peptide; Homo sapiens, Saccharomyces cerevisiae [Lau 2000, Tanner 2000b, Langer 2001]
- acetyl-CoA + histone H3-peptide p19 -> CoA + acetylhistone H3 -peptide p19; Homo sapiens [Trievel 2000]
- acetyl-CoA + histone H3-peptide p19 -> CoA + acetylhistone H3-peptide p19; Homo sapiens [Trievel 2000]
- acetyl-CoA + histone H3-peptide p20 -> CoA + acetylhistone H3 -peptide p20; Homo sapiens, Homo sapiens GCN5 [Poux 2002]
- acetyl-CoA + histone H3-peptide p27 -> CoA + acetylhistone H3 -peptide p27; Homo sapiens [Trievel 2000]
- acetyl-CoA + histone H4 -> CoA + acetylhistone H4; Human Immunodeficiency Virus, Homo sapiens, Saccharomyces cerevisiae, Tetrahymena thermophila, Tetrahymena thermophila GCN5, Aspergillus nidulans, Plasmodium falciparum, Gallus gallus [Yamamoto 1997, Berger 1999, Trievel 2000, Trojer 2004, Tahan 2008, Cui 2008, Buczek-Thomas 2008, Barman 2008, Cai 2009, Miotto 2010]
- acetyl-CoA + histone H4 -> CoA + acetylhistone H4 (MYST-related histone acetyltransferase complex NuA4 or SAS(SAS-I)); Saccharomyces cerevisiae [Carrozza 2003]
- acetyl-CoA + histone H4 -> CoA + acetylhistone H4 (MYST-related histone acetyltransferase complex Tip60, GNAT-related histone acetyltransferase complex PCAF); Homo sapiens [Carrozza 2003]
- acetyl-CoA + histone H4 -> CoA + acetylhistone H4 (NuA4-like protein acetylates histone H4 and H2A); Saccharomyces cerevisiae, Tetrahymena thermophila [Ohba 1999]
- acetyl-CoA + histone H4 -> CoA + acetylhistone H4 (PCAF binds to dimethyl-Arg3 at histone H4 tails, dimethyl H4R3 provides a binding surface for PCAF and directly enhances histone H3 and H4 acetylation in vitro); Mus musculus [Li 2010]
- acetyl-CoA + histone H4 -> CoA + acetylhistone H4 (PCAF protein); Homo sapiens, Homo sapiens GCN5 [Trievel 2000]
- acetyl-CoA + histone H4 -> CoA + acetylhistone H4 (RmtA is specific for histone H4 with Arg3 as the methylation site); Aspergillus nidulans [Trojer 2004]
- acetyl-CoA + histone H4 -> CoA + acetylhistone H4 (SAS complex, native and recombinant, acetylates Lys16); Saccharomyces cerevisiae [Sutton 2003]
- acetyl-CoA + histone H4 -> CoA + acetylhistone H4 (acetylation at Lys16); Drosophila melanogaster, Mus musculus [Voss 2009]
- acetyl-CoA + histone H4 -> CoA + acetylhistone H4 (acetylation at Lys16 by MYST1); Drosophila melanogaster, Homo sapiens [Dmitriev 2008]
- acetyl-CoA + histone H4 -> CoA + acetylhistone H4 (acetylation of Lys16; product: in the assay the CoA thiolate is detected by the thiol sensitive fluorescent dye 7-diethylamino-3-(4'-maleimidylphenyl)-4-methylcoumarin); Homo sapiens [Wapenaar 2015]
- acetyl-CoA + histone H4 -> CoA + acetylhistone H4 (acetyltion of Lys16, acetylates free histones and weakly acetylates nucleosomes); Saccharomyces cerevisiae [Shia 2005]
- acetyl-CoA + histone H4 -> CoA + acetylhistone H4 (activity with synthetic histone H4 tail peptide substrate of p300 that shows different degrees of autoacetylation, overview. Tyr1467 appears to serve as a general acid protonating the departing coenzyme A sulfur); Homo sapiens [Karukurichi 2010]
- acetyl-CoA + histone H4 -> CoA + acetylhistone H4 (enzyme form B has a marked specificity for histone H4); Saccharomyces cerevisiae [Lopez-Rodas 1985]
- acetyl-CoA + histone H4 -> CoA + acetylhistone H4 (enzyme form B is specific for histone H4); Rattus norvegicus [Garcea 1980]
- acetyl-CoA + histone H4 -> CoA + acetylhistone H4 (enzyme form B nearly exclusively acetylates histones H4 and H2a); Bos taurus [Sures 1980]
- acetyl-CoA + histone H4 -> CoA + acetylhistone H4 (enzyme form B; product: mono- and diacetylated products); Zea mays, Zea mays Cuzco [Eberharter 1996]
- acetyl-CoA + histone H4 -> CoA + acetylhistone H4 (enzyme form B; product: mono-, di- and triacetylated products); Pisum sativum [Mingarro 1993]
- acetyl-CoA + histone H4 -> CoA + acetylhistone H4 (full-length histone H4 is acetylated 2000fold faster than histone tail peptides); Saccharomyces cerevisiae [Berndsen 2008]
- acetyl-CoA + histone H4 -> CoA + acetylhistone H4 (highly specific for); Pisum sativum, Drosophila melanogaster [Salvador 1985, Wiegand 1981]
- acetyl-CoA + histone H4 -> CoA + acetylhistone H4 (histone H4 is a poor substrate); Rattus norvegicus [Libby 1980]
- acetyl-CoA + histone H4 -> CoA + acetylhistone H4 (histone H4 is the preferred substrate); Saccharomyces cerevisiae, Homo sapiens, Homo sapiens GCN5 [Travis 1984, Herrera 1997, Champagne 1999, Takechi 1999, Clarke 1999]
- acetyl-CoA + histone H4 -> CoA + acetylhistone H4 (histone H4: all of the acetate groups are introduced within the NH2-terminal amino acids 4 to 17); Drosophila melanogaster [Wiegand 1981]
- acetyl-CoA + histone H4 -> CoA + acetylhistone H4 (product: acetylates histone H4 in vitro at K5, K8, K12 and K16); Plasmodium falciparum [Miao 2010]
- acetyl-CoA + histone H4 -> CoA + acetylhistone H4 (recombinant ATAC2 has a weak HAT activity directed to histone H4); Mus musculus, Homo sapiens [Guelman 2009]
- acetyl-CoA + histone H4 -> CoA + acetylhistone H4 (recombinant Hbo1 can acetylate nucleosomal histone H4 in vitro, with a preference for Lys5 and Lys12, mapping of acetylation sites, overview); Homo sapiens [Iizuka 2009]
- acetyl-CoA + histone H4 -> CoA + acetylhistone H4 (specifically acetylates Lys12, and to a lesser extent Lys5 of free, non-chromatin-bound histone H4); Saccharomyces cerevisiae [Poveda 2004]
- acetyl-CoA + histone H4 -> CoA + acetylhistone H4 (substrate is H4 peptide); Homo sapiens [Chen 2008]
- acetyl-CoA + histone H4 -> CoA + acetylhistone H4 (substrate is a H4 peptide); Homo sapiens [Leemhuis 2008]
- acetyl-CoA + histone H4 -> CoA + acetylhistone H4 (substrates are synthetic N-terminal H4 peptides. The HAT-B complex acetylates only Lys12, recombinant Hat1 is able to modify Lys12 and Lys5. Exchange of Lys for Arg at position 12 of histone H4 does not interfere with histone H4 association with the complex, but prevents acetylation on Lys5 by the HAT-B enzyme, in vivo as well as in vitro); Saccharomyces cerevisiae [Poveda 2008]
- acetyl-CoA + histone H4 -> CoA + acetylhistone H4 (the enzyme PCAF acetylates histone H4 at lysine 8); Homo sapiens [Zheng 2013]
- acetyl-CoA + histone H4 -> Nalpha-acetylated-histone H4 + CoA (acetylation of N-terminal Ser); Saccharomyces cerevisiae [Song 2003]
- acetyl-CoA + histone H4 -> peptide CoA + acetylhistone H4 peptide; Saccharomyces cerevisiae [Le Masson 2003]
- acetyl-CoA + histone H4 -> peptide CoA + acetylhistone H4 peptide (specific acetylation of Lys16); Homo sapiens [Taipale 2005]
- acetyl-CoA + histone H4 <=> CoA + acetylhistone H4; Tetrahymena thermophila [Hasan 2002]
- acetyl-CoA + histone H4 <=> CoA + acetylhistone H4 (Gcn5 protein acetylates H4 when purified and presented separately to the enzyme at Lys8 and Lys16); Drosophila melanogaster, Homo sapiens, Saccharomyces cerevisiae, Arabidopsis thaliana [Hasan 2002]
- acetyl-CoA + histone H4 enzyme form B is specific for histone H4; products: CoA + acetylhistone H4; Physarum polycephalum [Lopez-Rodas 1992]
- acetyl-CoA + histone H4 peptide -> CoA + acetylhistone H4 peptide (a synthetic peptide corresponding to the first 20 amino acids of the histone H4 N-terminus); Homo sapiens [Wapenaar 2015]
- acetyl-CoA + histone H4 peptide -> CoA + acetylpeptide of histone H4 (residues 1-20 of histone H4); Homo sapiens [Wu 2012]
- acetyl-CoA + histone H4 peptide -> CoA + actylhistone H4 (residues 2-24 of human histone H4); Homo sapiens [Furdas 2011]
- acetyl-CoA + histone histone H2A is a substrate for enzyme form A1; products: CoA + acetylhistone; Physarum polycephalum [Lopez-Rodas 1992]
- acetyl-CoA + histone histone H2B: poor substrate for enzyme form A2; products: CoA + acetylhistone; Physarum polycephalum [Lopez-Rodas 1992]
- acetyl-CoA + histone involved in dynamic equilibrium of core histone acetylation; products: CoA + acetylhistone; Physarum polycephalum [Lopez-Rodas 1992]
- acetyl-CoA + N-terminal L-lysyl-[Hsp70] => CoA + H+ + N-terminal Nalpha-acetyl-L-lysyl-[Hsp70] (acetylation of residue K77); Homo sapiens [Vo 2020]
- acetyl-CoA + NF-kB p65 -> CoA + acetyl-NF-kB p65 (acetylation of the subunit at Lys310 by p300 or PCAF); Mammalia [Calao 2008]
- acetyl-CoA + non-histone chromatin high-mobility group protein -> CoA + acetylated non-histone chromatin high-mobility group protein (or chymotryptic peptides of); Bos taurus [Wong 1991]
- acetyl-CoA + p50 protein -> CoA + acetyl-p50 protein (acetylation of histones H4 at the site of SSRE within the eNOS promoter); Homo sapiens [Chen 2008]
- acetyl-CoA + p53 -> CoA + acetyl-p53 (p53 protein-acetylation of the Lys120 residue is carried out by acetyltransferases MYST1 and TIP60 to approximately equal extent); Homo sapiens [Dmitriev 2008]
- acetyl-CoA + p65 protein -> CoA + acetyl-p65 protein (acetylation of histones H3 at the site of SSRE within the eNOS promoter); Homo sapiens [Chen 2008]
- acetyl-CoA + peptide H4-20 -> CoA + acetylpeptide H4-20 (histone H4-derived peptide substrate); Human immunodeficiency virus 1 [Yang 2014]
- acetyl-CoA + poly-L-lysine -> CoA + N6-acetyllysine (enzyme form A, not enzyme form B1 and B2); Rattus norvegicus [Gallwitz 1972]
- acetyl-CoA + protamine sulfate -> ? (enzyme form A, not enzyme form B); Pisum sativum, Saccharomyces cerevisiae [Sendra 1986, Lopez-Rodas 1985]
- acetyl-CoA + protein p53 -> CoA + acetylprotein p53; Homo sapiens [Mehta 2011]
- acetyl-CoA + protein p53 -> CoA + acetylprotein p53 (peptide of p53 is a substrate for PCAF catalytic domain); Homo sapiens [Trievel 2000]
- acetyl-CoA + protein p53 -> CoA + acetylprotein p53 (substrate is a DNA-binding transcription activator and a tumor suppressor); Homo sapiens [Berger 1999]
- acetyl-CoA + protein p53 <=> CoA + acetylprotein p53; Homo sapiens [Hasan 2002]
- acetyl-CoA + putrescine -> ?; Acinetobacter baumannii [Tomar 2020]
- acetyl-CoA + SGRGKGGKGLGKGGAKRHRK -> CoA + SGRGKGGKGLGKGGAKRHR(acK); Homo sapiens [Ngo 2019]
- acetyl-CoA + spermidine -> ?; Bos taurus, Rattus norvegicus, Acinetobacter baumannii [Libby 1978, Libby 1980, Wong 1991, Tomar 2020]
- acetyl-CoA + spermidine -> ? (enzyme form B, not enzyme form A); Pisum sativum [Sendra 1986]
- acetyl-CoA + spermine -> ?; Bos taurus, Rattus norvegicus, Acinetobacter baumannii [Libby 1978, Libby 1980, Wong 1991, Tomar 2020]
- acetyl-CoA + spermine -> ? (enzyme form A inactive, enzyme form B active); Pisum sativum [Sendra 1986]
- acetyl-CoA + transcription factor TFIIE -> CoA + acetylated transcription factor TFIIE (substrate is a basal transcription factor); Homo sapiens [Berger 1999]
- acetyl-CoA + transcription factor TFIIF -> CoA + acetylated transcription factor TFIIF (substrate is a basal transcription factor); Homo sapiens [Berger 1999]
- acetyl-CoA + VPAFKPGK -> CoA + VPAFKPGKac (histone-like protein HBsu peptide); Bacillus subtilis [Carabetta 2019]
- activated RNA polymerase II transcriptional coactivator p15 + 4-pentynoyl-CoA -> ?; Saccharomyces cerevisiae [Yang 2011]
- alpha-tubulin + acetyl-CoA -> acetyl-alpha-tubulin + CoA; Homo sapiens, Saccharomyces cerevisiae [Mai 2006]
- androgen receptor + acetyl-CoA receptor signaling in prostate cancer cells is augmented by the androgen receptor coactivator p300, which transactivates and acetylates the androgen receptor in the presence of 100 nM dihydrotestosterone, involvement of p300 in neuropeptide activation of androgen receptor signaling, overview; products: acetylated androgen receptor + CoA; Homo sapiens [Gong 2006]
- androgen receptor + acetyl-CoA the KLKK motif of androgen receptor protein is both necessary and sufficient for acetylation by p300 in the presence of 100 nM dihydrotestosterone; products: acetylated androgen receptor + CoA; Homo sapiens [Gong 2006]
- androgen Src kinase and PKCd kinase are involved in the regulation of p300 HAT activity via bombesin, overview; products: (not stated); Homo sapiens [Gong 2006]
- ATM kinase + acetyl-CoA -> acetylated ATM kinase + CoA (the ataxia telangiectasia mutant, i.e. ATM, protein kinase, ATM forms a stable complex with Tip60 through the conserved, highly required FATC domain of ATM, the interaction between ATM and Tip60 is not regulated in response to DNA damage, but is specifically induced by DNA damage, overview, mutations in the FATC domain that abolish the interaction between ATM and Tip60); Homo sapiens [Sun 2005]
- enzyme GCN5b interacts with AP2-domain proteins, apicomplexan plant-like transcription factors, as well as a core complex that includes the co-activator ADA2-A, TFIID subunits, LEO1 polymerase-associated factor (Paf1) subunit, and RRM proteins; products: (not stated); Toxoplasma gondii [Wang 2014]
- H4 peptide + acetyl-CoA -> ?; Homo sapiens, Saccharomyces cerevisiae [Yuan 2012]
- histone + acetyl-CoA -> acetyl-histone + CoA; Homo sapiens, Arabidopsis thaliana [Huang 2005, Deng 2007]
- histone + acetyl-CoA -> acetyl-histone + CoA (histones from the Hela cell core); Homo sapiens [Mantelingu 2007]
- histone + propionyl-CoA -> propionyl-histone + CoA; Saccharomyces cerevisiae [Berndsen 2007]
- histone H2A + acetyl-CoA -> acetyl-histone H2A + CoA (acetylation of the tail of the histone, the enzyme is organized in the NuA4 subcomplex acting on the nucleosome, overview); Saccharomyces cerevisiae [Barrios 2007]
- histone H2B + acetyl-CoA -> acetyl-histone H2B + CoA (acetylation of the tail of the histone, the enzyme is organized in the catalytic Ada2/Ada3/Gcn5 subcomplex of SAGA acting on the nucleosome, overview); Saccharomyces cerevisiae [Barrios 2007]
- histone H3 + acetyl-CoA -> acetyl-histone H3 + CoA (acetylation at Lys9); Rattus norvegicus [Bardag-Gorce 2007]
- histone H3 + acetyl-CoA -> acetyl-histone H3 + CoA (acetylation at Lys9 and Lys14); Rattus norvegicus [Park 2005]
- histone H3 + acetyl-CoA -> acetyl-histone H3 + CoA (acetylation of the tail of the histone, the enzyme is organized in the catalytic Ada2/Ada3/Gcn5 subcomplex of SAGA acting on the nucleosome, overview); Saccharomyces cerevisiae [Barrios 2007]
- histone H3 tail peptide + acetyl-CoA -> acetyl-histone H3 tail peptide + CoA; Saccharomyces cerevisiae [Mai 2006]
- histone H3.2 + 4-pentynoyl-CoA -> ?; Saccharomyces cerevisiae [Yang 2011]
- histone H4 + acetyl-CoA -> acetyl-histone H4 + CoA; Saccharomyces cerevisiae [Berndsen 2007]

References:
[Gallwitz 1972] Gallwitz, D.; Sures, I. Histone acetylation. Purification and properties of three histone-specific acetyltransferases from rat thymus nuclei (1972), Biochim. Biophys. Acta, 263, 315-328.
[Libby 1978] Libby, P.R. Calf liver nuclear N-acetyltransferases. Purification and properties of two enzymes with both spermidine acetyltransferase and histone acetyltransferase activities (1978), J. Biol. Chem., 253, 233-237.
[Sendra 1986] Sendra, R.; Salvador, M.L.; Lopez-Rodas, G.; Tordera, V.; Franco, L. A plant histone acetyltransferase specific for H3 in nucleosomes (1986), Plant Sci., 46, 189-194.
[Salvador 1985] Salvador, M.L.; Sendra, R.; Lopez-Rodas, G.; Tordera, V.; Franco, L. On the ubiquitous presence of histone acetyltransferase B in eukaryotes (1985), FEBS Lett., 191, 55-58.
[Libby 1980] Libby, P.R. Rat liver nuclear N-acetyltransferases: separation of two enzymes with both histone and spermidine acetyltransferase activity (1980), Arch. Biochem. Biophys., 203, 384-389.
[Lopez-Rodas 1985] Lopez-Rodas, G.; Perez-Ortin, J.E.; Tordera, V.; Salvador, M.L.; Franco, L. Partial purification and properties of two histone acetyltransferases from the yeast, Saccharomyces cerevisiae (1985), Arch. Biochem. Biophys., 239, 184-190.
[Lopez-Rodas 1992] Lopez-Rodas, G.; Brosch, G.; Golderer, G.; Lindner, H.; Grobner, P.; Loidl, P. Enzymes involved in the dynamic equilibrium of core histone acetylation of Physarum polycephalum (1992), FEBS Lett., 296, 82-86.
[Travis 1984] Travis, G.H.; Colavito-Shepanski, M.; Grunstein, M. Extensive purification and characterization of chromatin-bound histone acetyltransferase from Saccharomyces cerevisiae (1984), J. Biol. Chem., 259, 14406-14412.
[Kelner 1984] Kelner, D.N.; McCarty, K.S. Porcine liver nuclear histone acetyltransferase. Partial purification and basic properties (1984), J. Biol. Chem., 259, 3413-3419.
[Wong 1991] Wong, L.J.C.; Sharpe, D.J.; Wong, S.S. High-mobility group and other nonhistone substrates for nuclear histone N-acetyltransferase (1991), Biochem. Genet., 29, 461-475.
[Wiktorowicz 1982] Wiktorowicz, J.E.; Bonner, J. Studies on histone acetyltransferase. Partial purification and basic properties (1982), J. Biol. Chem., 257, 12893-12900.
[Wiegand 1981] Wiegand, R.C.; Brutlag, D.L. Histone acetylase from Drosophila melanogaster specific for H4 (1981), J. Biol. Chem., 256, 4578-4583.
[Garcea 1980] Garcea, R.L.; Alberts, B.M. Comparative studies of histone acetylation in nucleosomes, nuclei, and intact cells. Evidence for special factors which modify acetylase action (1980), J. Biol. Chem., 255, 11454-11463.
[Sures 1980] Sures, I.; Gallwitz, D. Histone-specific acetyltransferases from calf thymus. Isolation, properties, and substrate specificity of three different enzymes (1980), Biochemistry, 19, 943-951.
[Cano 1979] Cano, A.; Pestana, A. Purification and properties of a histone acetyltransferase from Artemia salina, highly efficient with H1 histone (1979), Eur. J. Biochem., 97, 65-72.
[Eberharter 1996] Eberharter, A.; Lechner, T.; Goralik-Schramel, M.; Loidl, P. Purification and characterization of the cytoplasmic histone acetyltransferase B of maize embryos (1996), FEBS Lett., 386, 75-81.
[Mingarro 1993] Mingarro, I.; Sendra, R.; Salvador, M.L.; Franco, L. Site specificity of pea histone acetyltransferase B in vitro (1993), J. Biol. Chem., 268, 13248-13252.
[Herrera 1997] Herrera, J.E.; Bergel, M.; Yang, X.J.; Nakatani, Y.; Bustin, M. The histone acetyltransferase activity of human GCN5 and PCAF is stabilized by coenzymes (1997), J. Biol. Chem., 272, 27253-27258.
[Yamamoto 1997] Yamamoto, T.; Horikoshi, M. Novel substrate specificity of the histone acetyltransferase activity of HIV-1-Tat interactive protein Tip60 (1997), J. Biol. Chem., 272, 30595-30598.
[Berger 1999] Berger, S.L. Gene activation by histone and factor acetyltransferases (1999), Curr. Opin. Cell Biol., 11, 336-341.
[Champagne 1999] Champagne, N.; Bertos, N.R.; Pelletier, N.; Wang, A.H.; Vezmar, M.; Yang, Y.; Heng, H.H.; Yang, X.J. Identification of a human histone acetyltransferase related to monocytic leukemia zinc finger protein (1999), J. Biol. Chem., 274, 28528-28536.
[Takechi 1999] Takechi, S.; Nakayama, T. Sas3 is a histone acetyltransferase and requires a zinc finger motif (1999), Biochem. Biophys. Res. Commun., 266, 405-410.
[Clarke 1999] Clarke, A.S.; Lowell, J.E.; Jacobson, S.J.; Pillus, L. Esa1p is an essential histone acetyltransferase required for cell cycle progression (1999), Mol. Cell. Biol., 19, 2515-2526.
[Ohba 1999] Ohba, R.; Steger, D.J.; Brownell, J.E.; Mizzen, C.A.; Cook, R.G.; Cote, J.; Workman, J.L.; Allis, C.D. A novel H2A/H4 nucleosomal histone acetyltransferase in Tetrahymena thermophila (1999), Mol. Cell. Biol., 19, 2061-2068.
[Tanner 2000a] Tanner, K.G.; Langer, M.R.; Denu, J.M. Kinetic mechanism of human histone acetyltransferase P/CAF (2000), Biochemistry, 39, 11961-11969.
[Lau 2000] Lau, O.D.; Courtney, A.D.; Vassilev, A.; Marzilli, L.A.; Cotter, R.J.; Nakatani, Y.; Cole, P.A. P300/CBP-associated factor histone acetyltransferase processing of a peptide substrate. Kinetic analysis of the catalytic mechanism (2000), J. Biol. Chem., 275, 21953-21959.
[Tanner 2000b] Tanner, K.G.; Langer, M.R.; Kim, Y.; Denu, J.M. Kinetic mechanism of the histone acetyltransferase GCN5 from yeast (2000), J. Biol. Chem., 275, 22048-22055.
[Trievel 2000] Trievel, R.C.; Li, F.Y.; Marmorstein, R. Application of a fluorescent histone acetyltransferase assay to probe the substrate specificity of the human p300/CBP-associated factor (2000), Anal. Biochem., 287, 319-328.
[Langer 2001] Langer, M.R.; Tanner, K.G.; Denu, J.M. Mutational analysis of conserved residues in the GCN5 family of histone acetyltransferases (2001), J. Biol. Chem., 276, 31321-31331.
[Poux 2002] Poux, A.N.; Cebrat, M.; Kim, C.M.; Cole, P.A.; Marmorstein, R. Structure of the GCN5 histone acetyltransferase bound to a bisubstrate inhibitor (2002), Proc. Natl. Acad. Sci. USA, 99, 14065-14070.
[Hasan 2002] Hasan, S.; Hottiger, M.O. Histone acetyl transferases: a role in DNA repair and DNA replication (2002), J. Mol. Med., 80, 463-474.
[Langer 2002] Langer, M.R.; Fry, C.J.; Peterson, C.L.; Denu, J.M. Modulating acetyl-CoA binding in the GCN5 family of histone acetyltransferases (2002), J. Biol. Chem., 277, 27337-27344.
[Sutton 2003] Sutton, A.; Shia, W.J.; Band, D.; Kaufman, P.D.; Osada, S.; Workman, J.L.; Sternglanz, R. Sas4 and Sas5 are required for the histone acetyltransferase activity of Sas2 in the SAS complex (2003), J. Biol. Chem., 278, 16887-16892.
[Poux 2003] Poux, A.N.; Marmorstein, R. Molecular basis for Gcn5/PCAF histone acetyltransferase selectivity for histone and nonhistone substrates (2003), Biochemistry, 42, 14366-14374.
[Trojer 2004] Trojer, P.; Dangl, M.; Bauer, I.; Graessle, S.; Loidl, P.; Brosch, G. Histone methyltransferases in Aspergillus nidulans: evidence for a novel enzyme with a unique substrate specificity (2004), Biochemistry, 43, 10834-10843.
[Sklenar 2004] Sklenar, A.R.; Parthun, M.R. Characterization of yeast histone H3-specific type B histone acetyltransferases identifies an ADA2-independent Gcn5p activity (2004), BMC Biochem., 5, 11.
[Song 2003] Song, O.k.; Wang, X.; Waterborg, J.H.; Sternglanz, R. An Nalpha-acetyltransferase responsible for acetylation of the N-terminal residues of histones H4 and H2A (2003), J. Biol. Chem., 278, 38109-38112.
[Poveda 2004] Poveda, A.; Pamblanco, M.; Tafrov, S.; Tordera, V.; Sternglanz, R.; Sendra, R. Hif1 is a component of yeast histone acetyltransferase B, a complex mainly localized in the nucleus (2004), J. Biol. Chem., 279, 16033-16043.
[Shia 2005] Shia, W.J.; Osada, S.; Florens, L.; Swanson, S.K.; Washburn, M.P.; Workman, J.L. Characterization of the yeast trimeric-SAS acetyltransferase complex (2005), J. Biol. Chem., 280, 11987-11994.
[Le Masson 2003] Le Masson, I.; Yu, D.Y.; Jensen, K.; Chevalier, A.; Courbeyrette, R.; Boulard, Y.; Smith, M.M.; Mann, C. Yaf9, a novel NuA4 histone acetyltransferase subunit, is required for the cellular response to spindle stress in yeast (2003), Mol. Cell. Biol., 23, 6086-6102.
[Taipale 2005] Taipale, M.; Rea, S.; Richter, K.; Vilar, A.; Lichter, P.; Imhof, A.; Akhtar, A. hMOF histone acetyltransferase is required for histone H4 lysine 16 acetylation in mammalian cells (2005), Mol. Cell. Biol., 25, 6798-6810.
[Carrozza 2003] Carrozza, M.J.; Utley, R.T.; Workman, J.L.; Cote, J. The diverse functions of histone acetyltransferase complexes (2003), Trends Genet., 19, 321-329.
[Park 2005] Park, P.H.; Lim, R.W.; Shukla, S.D. Involvement of histone acetyltransferase (HAT) in ethanol-induced acetylation of histone H3 in hepatocytes: potential mechanism for gene expression (2005), Am. J. Physiol. Gastrointest. Liver Physiol., 289, G1124-G1136.
[Berndsen 2007] Berndsen, C.E.; Albaugh, B.N.; Tan, S.; Denu, J.M. Catalytic mechanism of a MYST family histone acetyltransferase (2007), Biochemistry, 46, 623-629.
[Bardag-Gorce 2007] Bardag-Gorce, F.; French, B.A.; Joyce, M.; Baires, M.; Montgomery, R.O.; Li, J.; French, S. Histone acetyltransferase p300 modulates gene expression in an epigenetic manner at high blood alcohol levels (2007), Exp. Mol. Pathol., 82, 197-202.
[Mai 2006] Mai, A.; Rotili, D.; Tarantino, D.; Ornaghi, P.; Tosi, F.; Vicidomini, C.; Sbardella, G.; Nebbioso, A.; Miceli, M.; Altucci, L.; Filetici, P. Small-molecule inhibitors of histone acetyltransferase activity: identification and biological properties (2006), J. Med. Chem., 49, 6897-6907.
[Mantelingu 2007] Mantelingu, K.; Kishore, A.H.; Balasubramanyam, K.; Kumar, G.V.; Altaf, M.; Swamy, S.N.; Selvi, R.; Das, C.; Narayana, C.; Rangappa, K.S.; Kundu, T.K. Activation of p300 histone acetyltransferase by small molecules altering enzyme structure: probed by surface-enhanced Raman spectroscopy (2007), J. Phys. Chem. B, 111, 4527-4534.
[Barrios 2007] Barrios, A.; Selleck, W.; Hnatkovich, B.; Kramer, R.; Sermwittayawong, D.; Tan, S. Expression and purification of recombinant yeast Ada2/Ada3/Gcn5 and Piccolo NuA4 histone acetyltransferase complexes (2007), Methods, 41, 271-277.
[Huang 2005] Huang, W.C.; Chen, C.C. Akt phosphorylation of p300 at Ser-1834 is essential for its histone acetyltransferase and transcriptional activity (2005), Mol. Cell. Biol., 25, 6592-6602.
[Gong 2006] Gong, J.; Zhu, J.; Goodman, O.B.; Pestell, R.G.; Schlegel, P.N.; Nanus, D.M.; Shen, R. Activation of p300 histone acetyltransferase activity and acetylation of the androgen receptor by bombesin in prostate cancer cells (2006), Oncogene, 25, 2011-2021.
[Deng 2007] Deng, W.; Liu, C.; Pei, Y.; Deng, X.; Niu, L.; Cao, X. Involvement of the histone acetyltransferase AtHAC1 in the regulation of flowering time via repression of flowering locus C in Arabidopsis (2007), Plant Physiol., 143, 1660-1668.
[Sun 2005] Sun, Y.; Jiang, X.; Chen, S.; Fernandes, N.; Price, B.D. A role for the Tip60 histone acetyltransferase in the acetylation and activation of ATM (2005), Proc. Natl. Acad. Sci. USA, 102, 13182-13187.
[Tahan 2008] Tahan, F.; Jazrawi, E.; Moodley, T.; Rovati, G.E.; Adcock, I.M. Montelukast inhibits tumour necrosis factor-alpha-mediated interleukin-8 expression through inhibition of nuclear factor-kappaB p65-associated histone acetyltransferase activity (2008), Clin. Exp. Allergy, 38, 805-811.
[Cui 2008] Cui, L.; Miao, J.; Furuya, T.; Fan, Q.; Li, X.; Rathod, P.K.; Su, X.Z.; Cui, L. Histone acetyltransferase inhibitor anacardic acid causes changes in global gene expression during in vitro Plasmodium falciparum development (2008), Eukaryot. Cell, 7, 1200-1210.
[Buczek-Thomas 2008] Buczek-Thomas, J.A.; Hsia, E.; Rich, C.B.; Foster, J.A.; Nugent, M.A. Inhibition of histone acetyltransferase by glycosaminoglycans (2008), J. Cell. Biochem., 105, 108-120.
[Barman 2008] Barman, H.K.; Takami, Y.; Nishijima, H.; Shibahara, K.; Sanematsu, F.; Nakayama, T. Histone acetyltransferase-1 regulates integrity of cytosolic histone H3-H4 containing complex (2008), Biochem. Biophys. Res. Commun., 373, 624-630.
[Dmitriev 2008] Dmitriev, R.I.; Shakhparonov, M.I.; Pestov, N.B. Structure and function of MYST1 histone acetyltransferase in the interactome of animal cells (2008), Biochemistry (Moscow), 73, 839-852.
[Voss 2009] Voss, A.K.; Thomas, T. MYST family histone acetyltransferases take center stage in stem cells and development (2009), Bioessays, 31, 1050-1061.
[Li 2010] Li, X.; Hu, X.; Patel, B.; Zhou, Z.; Liang, S.; Ybarra, R.; Qiu, Y.; Felsenfeld, G.; Bungert, J.; Huang, S. H4R3 methylation facilitates beta-globin transcription by regulating histone acetyltransferase binding and H3 acetylation (2010), Blood, 115, 2028-2037.
[Berndsen 2008] Berndsen, C.E.; Denu, J.M. Catalysis and substrate selection by histone/protein lysine acetyltransferases (2008), Curr. Opin. Struct. Biol., 18, 682-689.
[Poveda 2008] Poveda, A.; Sendra, R. Site specificity of yeast histone acetyltransferase B complex in vivo (2008), FEBS J., 275, 2122-2136.
[Leemhuis 2008] Leemhuis, H.; Nightingale, K.P.; Hollfelder, F. Directed evolution of a histone acetyltransferase - enhancing thermostability, whilst maintaining catalytic activity and substrate specificity (2008), FEBS J., 275, 5635-5647.
[Iizuka 2009] Iizuka, M.; Takahashi, Y.; Mizzen, C.A.; Cook, R.G.; Fujita, M.; Allis, C.D.; Frierson, H.F.; Fukusato, T.; Smith, M.M. Histone acetyltransferase Hbo1: catalytic activity, cellular abundance, and links to primary cancers (2009), Gene, 436, 108-114.
[Karukurichi 2010] Karukurichi, K.R.; Wang, L.; Uzasci, L.; Manlandro, C.M.; Wang, Q.; Cole, P.A. Analysis of p300/CBP histone acetyltransferase regulation using circular permutation and semisynthesis (2010), J. Am. Chem. Soc., 132, 1222-1223.
[Chen 2008] Chen, W.; Bacanamwo, M.; Harrison, D.G. Activation of p300 histone acetyltransferase activity is an early endothelial response to laminar shear stress and is essential for stimulation of endothelial nitric-oxide synthase mRNA transcription (2008), J. Biol. Chem., 283, 16293-16298.
[Ko 2009] Ko, M.H.; Puglielli, L. Two endoplasmic reticulum (ER)/ER intermediate compartment-based lysine acetyltransferases post-translationally regulate BACE1 levels (2009), J. Biol. Chem., 284, 2482-2492.
[Cai 2009] Cai, Y.; Jin, J.; Swanson, S.K.; Cole, M.D.; Choi, S.H.; Florens, L.; Washburn, M.P.; Conaway, J.W.; Conaway, R.C. Subunit composition and substrate specificity of a MOF-containing histone acetyltransferase distinct from the male-specific lethal (MSL) complex (2009), J. Biol. Chem., 285, 4268-4272.
[Guelman 2009] Guelman, S.; Kozuka, K.; Mao, Y.; Pham, V.; Solloway, M.J.; Wang, J.; Wu, J.; Lill, J.R.; Zha, J. The double-histone-acetyltransferase complex ATAC is essential for mammalian development (2009), Mol. Cell. Biol., 29, 1176-1188.
[Miotto 2010] Miotto, B.; Struhl, K. HBO1 histone acetylase activity is essential for DNA replication licensing and inhibited by geminin (2010), Mol. Cell, 37, 57-66.
[Calao 2008] Calao, M.; Burny, A.; Quivy, V.; Dekoninck, A.; Van Lint, C. A pervasive role of histone acetyltransferases and deacetylases in an NF-kappaB-signaling code (2008), Trends Biochem. Sci., 33, 339-349.
[Albaugh 2010] Albaugh, B.N.; Kolonko, E.M.; Denu, J.M. Kinetic mechanism of the Rtt109-Vps75 histone acetyltransferase-chaperone complex (2010), Biochemistry, 49, 6375-6385.
[Yang 2011] Yang, Y.Y.; Yu-Ying, Y.; Grammel, M.; Markus, G.; Hang, H.C.; Howard, H.C. Identification of lysine acetyltransferase p300 substrates using 4-pentynoyl-coenzyme A and bioorthogonal proteomics (2011), Bioorg. Med. Chem. Lett., 21, 4976-4979.
[Furdas 2011] Furdas, S.D.; Shekfeh, S.; Bissinger, E.M.; Wagner, J.M.; Schlimme, S.; Valkov, V.; Hendzel, M.; Jung, M.; Sippl, W. Synthesis and biological testing of novel pyridoisothiazolones as histone acetyltransferase inhibitors (2011), Bioorg. Med. Chem., 19, 3678-3689.
[Yuan 2012] Yuan, H.; Rossetto, D.; Mellert, H.; Dang, W.; Srinivasan, M.; Johnson, J.; Hodawadekar, S.; Ding, E.C.; Speicher, K.; Abshiru, N.; Perry, R.; Wu, J.; Yang, C.; Zheng, Y.G.; Speicher, D.W.; Thibault, P.; Verreault, A.; Johnson, F.B.; Berger, S.L.; Sternglanz, R.; McMahon, S.B.; Cote, J.; Marmorstein, R. MYST protein acetyltransferase activity requires active site lysine autoacetylation (2012), EMBO J., 31, 58-70.
[Mehta 2011] Mehta, K.R.; Yang, C.Y.; Montclare, J.K. Modulating substrate specificity of histone acetyltransferase with unnatural amino acids (2011), Mol. Biosyst., 7, 3050-3055.
[Miao 2010] Miao, J.; Fan, Q.; Cui, L.; Li, X.; Wang, H.; Ning, G.; Reese, J.C.; Cui, L. The MYST family histone acetyltransferase regulates gene expression and cell cycle in malaria parasite Plasmodium falciparum (2010), Mol. Microbiol., 78, 883-902.
[Wu 2012] Wu, H.; Moshkina, N.; Min, J.; Zeng, H.; Joshua, J.; Zhou, M.M.; Plotnikov, A.N. Structural basis for substrate specificity and catalysis of human histone acetyltransferase 1 (2012), Proc. Natl. Acad. Sci. USA, 109, 8925-8930.
[Qian 2012] Qian, W.; Miki, D.; Zhang, H.; Liu, Y.; Zhang, X.; Tang, K.; Kan, Y.; La, H.; Li, X.; Li, S.; Zhu, X.; Shi, X.; Zhang, K.; Pontes, O.; Chen, X.; Liu, R.; Gong, Z.; Zhu, J. A histone acetyltransferase regulates active DNA demethylation in Arabidopsis (2012), Science, 336, 1445-1448.
[Yang 2014] Yang, C.; Ngo, L.; Zheng, Y.G. Rational design of substrate-based multivalent inhibitors of the histone acetyltransferase Tip60 (2014), ChemMedChem, 9, 537-541.
[Wapenaar 2015] Wapenaar, H.; van der Wouden, P.E.; Groves, M.R.; Rotili, D.; Mai, A.; Dekker, F.J. Enzyme kinetics and inhibition of histone acetyltransferase KAT8 (2015), Eur. J. Med. Chem., 105, 289-296.
[Zheng 2013] Zheng, X.; Gai, X.; Ding, F.; Lu, Z.; Tu, K.; Yao, Y.; Liu, Q. Histone acetyltransferase PCAF up-regulated cell apoptosis in hepatocellular carcinoma via acetylating histone H4 and inactivating AKT signaling (2013), Mol. Cancer, 12, 96.
[Wang 2014] Wang, J.; Dixon, S.E.; Ting, L.M.; Liu, T.K.; Jeffers, V.; Croken, M.M.; Calloway, M.; Cannella, D.; Hakimi, M.A.; Kim, K.; Sullivan, W.J. Lysine acetyltransferase GCN5b interacts with AP2 factors and is required for Toxoplasma gondii proliferation (2014), PLoS Pathog., 10, e1003830.
[Tomar 2020] Tomar, J.; Hosur, R. Polyamine acetylation and substrate-induced oligomeric states in histone acetyltransferase of multiple drug resistant Acinetobacter baumannii (2020), Biochimie, 168, 268-276 .
[Ngo 2019] Ngo, L.; Brown, T.; Zheng, Y.G. Bisubstrate inhibitors to target histone acetyltransferase 1 (2019), Chem. Biol. Drug Des., 93, 865-873 .
[Vo 2020] Vo, T.T.L.; Park, J.H.; Lee, E.J.; Nguyen, Y.T.K.; Han, B.W.; Nguyen, H.T.T.; Mun, K.C.; Ha, E.; Kwon, T.K.; Kim, K.W.; Jeong, C.H.; Seo, J.H. Characterization of lysine acetyltransferase activity of recombinant human ARD1/NAA10 (2020), Molecules, 25, 588 .
[Carabetta 2019] Carabetta, V.J.; Greco, T.M.; Cristea, I.M.; Dubnau, D. YfmK is an Nepsilon-lysine acetyltransferase that directly acetylates the histone-like protein HBsu in Bacillus subtilis (2019), Proc. Natl. Acad. Sci. USA, 116, 3752-3757 .